GLP-1 RAs in retinal remodeling by stabilizing vascular integrity and extracellular matrix homeostasis
Unlocking the potential of GLP-1 receptor agonists in ocular therapeutics: from molecular pathways to clinical impact. Zhixuan Xie, et al. Front Pharmacol. 2025;16(NA). PMC12328412, F5

The role of GLP-1 RAs in retinal remodeling by stabilizing vascular integrity and extracellular matrix homeostasis. In vascular remodeling, GLP-1RAs enhance endothelial function by inhibiting the RhoA/ROCK signaling pathway, which reduces endothelial cell cytoskeletal breakdown and albumin leakage in DR. Additionally, they activate the PI3K-Akt-eNOS pathway, promoting nitric oxide production that helps regulate capillary tone and restores microvascular perfusion. In terms of ECM remodeling, GLP-1RAs prevent the activation of the Notch1-Hes1 pathway, reducing gliosis and inflammation in Müller cells, thus promoting ECM homeostasis and preventing fibrosis in retinal diseases like DR
